Drug: Mite allergen extract
KEGG drug D10603

## Properties
- Source: Dermatophagoides farinae, Dermatophagoides pteronyssinus

## Efficacy
- Antiallergic

## Classification
- Anatomical Therapeutic Chemical (ATC) classification > V VARIOUS > V01 ALLERGENS > V01A ALLERGENS > V01AA Allergen extracts > V01AA03 House dust mites
- USP drug classification > Immunological Agents > Immunological Agents, Other > Allergen-specific immunotherapy > House Dust Mite Allergen Extract
- Therapeutic category of drugs in Japan > 4  Agents affecting cellular function > 44  Allergic agents > 449  Miscellaneous > 4490  Miscellaneous

## Comment
- Therapeutic category: 4490
- ATC code: V01AA03
- Product: D10603<JP>

## Cross-references
- PubChem: 254741565
